Organism: Pseudomonas aeruginosa PAO1
Location: Cytoplasmic Membrane
General function: phosphorelay signal transduction system, signal transduction, phosphorylation
Specific function: phosphorelay sensor kinase activity, signal transducer activity, transferase activity, transferring phosphorus-containing groups

Protein: ErcS (ercS, PA1992)